MNXR167523: reaction in the MetaNetX namespace

Reaction: 1-hexadecanoyl-sn-glycero-3-phosphocholine (MNXM1107742) + (9Z)-octadecenoate (MNXM1364393) + H(+) (MNXM1) = 1-hexadecanoyl-2-(9Z-octadecenoyl)-sn-glycero-3-phosphocholine (MNXM1108429) + H2O (WATER)
Mass and charge balanced.

The same reaction in each source database:
- Rhea 38779: 1-hexadecanoyl-2-(9Z-octadecenoyl)-sn-glycero-3-phosphocholine + H2O = 1-hexadecanoyl-sn-glycero-3-phosphocholine + (9Z)-octadecenoate + H(+)
